An enzyme

[Reaction]
* 5-methyltetrahydrofolate + NADP+ = 5,10-methylenetetrahydrofolate + NADPH + H+

[Reactions in KEGG]
* 5-Methyltetrahydrofolate + NADP+ <=> 5,10-Methylenetetrahydrofolate + NADPH + H+ (R01224)

[Substrates]
* 5-methyltetrahydrofolate; NADP+

[Products]
* 5,10-methylenetetrahydrofolate; NADPH; H+

[Pathways]
* One carbon pool by folate (map00670)
* Metabolic pathways (map01100)
* Microbial metabolism in diverse environments (map01120)

This enzyme is methylenetetrahydrofolate reductase (NADPH).
EC 1.5.1.53
Class: Oxidoreductases > Acting on the CH-NH group of donors > With NAD+ or NADP+ as acceptor
Systematic name: 5-methyltetrahydrofolate:NADP+ oxidoreductase
Also called: MTHFR (gene name); methylenetetrahydrofolate (reduced nicotinamide adenine dinucleotide phosphate) reductase; 5,10-methylenetetrahydrofolate reductase (NADPH); 5,10-methylenetetrahydrofolic acid reductase (ambiguous); 5,10-CH2-H4folate reductase (ambiguous); methylenetetrahydrofolate reductase (NADPH2); 5,10-methylenetetrahydrofolate reductase (ambiguous); methylenetetrahydrofolate reductase (ambiguous); N5,10-methylenetetrahydrofolate reductase (ambiguous); 5,10-methylenetetrahydropteroylglutamate reductase (ambiguous); N5,N10-methylenetetrahydrofolate reductase (ambiguous); methylenetetrahydrofolic acid reductase (ambiguous); 5-methyltetrahydrofolate:(acceptor) oxidoreductase (incorrect); 5,10-methylenetetrahydrofolate reductase (FADH2) (ambiguous)

[Comment]
* A flavoprotein (FAD). The enzyme from yeast and mammals catalyses a physiologically irreversible reduction of 5,10-methylenetetrahydrofolate to 5-methyltetrahydrofolate using NADPH as the electron donor. It plays an important role in folate metabolism by regulating the distribution of one-carbon moieties between cellular methylation reactions and nucleic acid synthesis. The enzyme contains an N-terminal catalytic domain and a C-terminal allosteric regulatory domain that binds S-adenosyl-L-methionine, which acts as an inhibitor. cf. EC 1.5.1.54, methylenetetrahydrofolate reductase (NADH); EC 1.5.1.20, methylenetetrahydrofolate reductase [NAD(P)H]; and EC 1.5.7.1, methylenetetrahydrofolate reductase (ferredoxin).

[Orthologs]
* methylenetetrahydrofolate reductase (NADPH) (MTHFR, K25004): human MTHFR; budding yeast MET13, MET12

[History]
* EC 1.5.1.53 created 2021

[References]
* DONALDSON KO and KERESZTESY JC. Naturally occurring forms of folic acid. I. "Prefolic A": preparation of concentrate and enzymatic conversion to citrovorum factor. J Biol Chem 234:3235-40 (1959) PMID:13817476
* Kutzbach C and Stokstad EL. Mammalian methylenetetrahydrofolate reductase. Partial purification, properties, and inhibition by S-adenosylmethionine. Biochim Biophys Acta 250:459-77 (1971) PMID:4399897
* Daubner SC and Matthews RG. Purification and properties of methylenetetrahydrofolate reductase from pig liver. J Biol Chem 257:140-5 (1982) PMID:6975779
* Zhou J et al. Purification and characterization of methylenetetrahydrofolate reductase from human cadaver liver. Biochem Med Metab Biol 43:234-42 (1990) PMID:2383427
* Roje S et al. Metabolic engineering in yeast demonstrates that S-adenosylmethionine controls flux through the methylenetetrahydrofolate reductase reaction in vivo. J Biol Chem 277:4056-61 (2002) PMID:11729203
* Froese DS et al. Structural basis for the regulation of human 5,10-methylenetetrahydrofolate reductase by phosphorylation and S-adenosylmethionine inhibition. Nat Commun 9:2261 (2018) PMID:29891918
